A KEGG ortholog group

Reactions catalysed
  Formate + NAD+ <=> H+ + CO2 + NADH (R00519)

Pathways
  Glyoxylate and dicarboxylate metabolism (map00630)
  Methane metabolism (map00680)
  Metabolic pathways (map01100)
  Microbial metabolism in diverse environments (map01120)
  Carbon metabolism (map01200)

The ortholog described above: formate dehydrogenase subunit gamma
KEGG ortholog K00127
Symbol: fdoI, fdsG

Genes in model organisms
  Escherichia coli K-12 MG1655: fdoI
  Pseudomonas aeruginosa PAO1: fdnI

Cross-references
  COG: COG2864

References
  Abaibou H et al. Expression and characterization of the Escherichia coli fdo locus and a possible physiological role for aerobic formate dehydrogenase. J Bacteriol 177:7141-9 (1995) PMID:8522521
